Reaction: 2 superoxide (MNXM1107906) + an alcohol (MNXM730846) = an organic molecule (MNXM159039) + 2 O2 (MNXM735438) + H2O (WATER)
Not balanced or not checked.

The same reaction in each source database:
- MetaCyc: an organic molecule + H2O + 2 dioxygen => an alcohol + 2 superoxide + 2 H+

Names: xanthine oxidase
EC numbers: 1.17.3.2 (xanthine oxidase)
Source identifiers: MetaCyc RXN-12615
MetaNetX MNXR117661
